Text mining of the figure suggests these Homo sapiens genes: TLR3, TLR9, TLR8, TLR7, STAT1, IRF9, STAT2, MYD88, TYK2, ABR, IFNA8, TRAF3, JAK1, TBK1, IRF3

Caption: Toll-like receptor (TLR) and type I interferon (IFN) signaling pathways. A, Induction of type I IFN production in cells. Viral nucleic acids are detected by TLRs 3, 7, 8, and 9. TLR3 activation results in signaling through the Toll–interleukin (IL)–1R domain–containing adapter-inducing IFN-β (TRIF)–dependent or nuclear factor (NF)–κβ essential modulator (NEMO)–dependent pathway. Activation of TLRs 7, 8, and 9 results in signaling through the myeloid differentiation factor 88 (MyD88)–dependent pathway. Transcription factors, IFN regulatory factor (IRF) 3, IRF7, or NF-κβ, initiate transcription of IFN genes in the nucleus. IKK, inhibitor of NF-kB kinase subunit alpha or beta; IkB, inhibitor of kB; IRAK-4, IL-1R–associated kinase; RIG-1, retinoic acid–inducible gene 1; TRAF3, tumor necrosis factor receptor–associated factor 3.; TBK1, TANK-binding kinase 1. RIG 1 is a cytosolic virus sensor. B, Response of cells to IFN. IFNs bind to the IFN receptor and initiate signaling through the signal transducer and activator of transcription (STAT) pathway to induce transcription of IFN-stimulated genes that inhibit viral replication. Mutations in shaded genes have been associated with severe HSV infections, including herpes simplex encephalitis (HSE). Mutations in TYK-2, tyrosine kinase 2, have not been associated with HSE.
Paper: Severe Viral Infections and Primary Immunodeficiencies. Lesia K. Dropulic, et al. Clin Infect Dis. 2011 Nov 1;53(9):897-909. PMC3189169, F1
Pathway figure: Toll-like receptor (TLR) and type I interferon (IFN) signaling pathways
